References for The Major Facilitator Superfamily (MFS) (TC 2.A.1) (part 6 of 8)

Peekhaus, N. and T. Conway. (1998). What’s for dinner?: Entner-Doudoroff metabolism in Escherichia coli. J. Bacteriol 180: 3495-3502.
Pegg, A.E. and A.J. Michael. (2010). Spermine synthase. Cell Mol Life Sci 67: 113-121.
Pelis, R.M., X. Zhang, Y. Dangprapai, and S.H. Wright. (2006). Cysteine accessibility in the hydrophilic cleft of human organic cation transporter 2. J. Biol. Chem. 281: 35272-35280.
Pelka, K., D. Bertheloot, E. Reimer, K. Phulphagar, S.V. Schmidt, A. Christ, R. Stahl, N. Watson, K. Miyake, N. Hacohen, A. Haas, M.M. Brinkmann, A. Marshak-Rothstein, F. Meissner, and E. Latz. (2018). The Chaperone UNC93B1 Regulates Toll-like Receptor Stability Independently of Endosomal TLR Transport. Immunity 48: 911-922.e7.
Pelka, K., K. Phulphagar, J. Zimmermann, R. Stahl, J.L. Schmid-Burgk, T. Schmidt, J.H. Spille, L.I. Labzin, S. Agrawal, E.R. Kandimalla, J.L. Casanova, V. Hornung, A. Marshak-Rothstein, S. Höning, and E. Latz. (2014). Cutting edge: the UNC93B1 tyrosine-based motif regulates trafficking and TLR responses via separate mechanisms. J Immunol 193: 3257-3261.
Pelletier, B., J. Beaudoin, C.C. Philpott, and S. Labbé. (2003). Fep1 represses expression of the fission yeast Schizosaccharomyces pombe siderophore-iron transport system. Nucleic Acids Res 31: 4332-4344.
Pellizzaro A., Clochard T., Planchet E., Limami AM. and Morere-Le Paven MC. (2015). Identification and molecular characterization of Medicago truncatula NRT2 and NAR2 families. Physiol Plant. 154(2):256-69.
Pendse, P.Y., B.R. Brooks, and J.B. Klauda. (2010). Probing the periplasmic-open state of lactose permease in response to sugar binding and proton translocation. J. Mol. Biol. 404: 506-521.
Peng, Y., S. Kumar, R.L. Hernandez, S.E. Jones, K.M. Cadle, K.P. Smith, and M.F. Varela. (2009). Evidence for the transport of maltose by the sucrose permease, CscB, of Escherichia coli. J. Membr. Biol. 228: 79-88.
Perdomo-Ramirez, A., E. Cordoba-Lanus, C.J. Trujillo-Frias, C. Gonzalez-Navasa, E. Ramos-Trujillo, M.I. Luis-Yanes, V. Garcia-Nieto, F. Claverie-Martin, and. (2023). Pathogenic Variants of (URAT1) and (GLUT9) in Spanish Patients with Renal Hypouricemia: Founder Effect of Variant c.374C>T; p.(T125M). Int J Mol Sci 24:.
Pereira, C.A. and A.M. Silber. (2012). On the evolution of hexose transporters in kinetoplastid potozoans. PLoS One 7: e36303.
Perland, E., E. Lekholm, M.M. Eriksson, S. Bagchi, V. Arapi, and R. Fredriksson. (2016). The Putative SLC Transporters Mfsd5 and Mfsd11 Are Abundantly Expressed in the Mouse Brain and Have a Potential Role in Energy Homeostasis. PLoS One 11: e0156912.
Perland, E., S. Bagchi, A. Klaesson, and R. Fredriksson. (2017). Characteristics of 29 novel atypical solute carriers of major facilitator superfamily type: evolutionary conservation, predicted structure and neuronal co-expression. Open Biol 7:.
Perland, E., S.V. Hellsten, E. Lekholm, M.M. Eriksson, V. Arapi, and R. Fredriksson. (2016). The Novel Membrane-Bound Proteins MFSD1 and MFSD3 are Putative SLC Transporters Affected by Altered Nutrient Intake. J Mol Neurosci. [Epub: Ahead of Print]
Perland, E., S.V. Hellsten, N. Schweizer, V. Arapi, F. Rezayee, M. Bushra, and R. Fredriksson. (2017). Structural prediction of two novel human atypical SLC transporters, MFSD4A and MFSD9, and their neuroanatomical distribution in mice. PLoS One 12: e0186325.
Perry, J.L., N. Dembla-Rajpal, L.A. Hall, and J.B. Pritchard. (2006). A three-dimensional model of human organic anion transporter 1: aromatic amino acids required for substrate transport. J. Biol. Chem. 281: 38071-38079.
Persson, B.L., A. Berhe, U. Fristedt, P. Martinez, J. Pattison, J. Petersson, and R. Weinander. (1998). Phosphate permeases of Saccharomyces cerevisiae. Biochim. Biophys. Acta 1365: 23-30.
Persson, B.L., J. Petersson, U. Fristedt, R. Weinander, A. Berhe, and J. Pattison. (1999). Phosphate permeases of Saccharomyces cerevisiae: structure, function and regulation. Biochim. Biophys. Acta 1422: 255-272.
Philip, M., S.A. Funkhouser, E.Y. Chiu, S.R. Phelps, J.J. Delrow, J. Cox, P.J. Fink, and J.L. Abkowitz. (2015). Heme Exporter FLVCR Is Required for T Cell Development and Peripheral Survival. J Immunol 194: 1677-1685.
Pietrancosta, N., C. Anne, H. Prescher, R. Ruivo, C. Sagné, C. Debacker, H.O. Bertrand, R. Brossmer, F. Acher, and B. Gasnier. (2012). Successful prediction of substrate-binding pocket in SLC17 transporter sialin. J. Biol. Chem. 287: 11489-11497.
Pietrancosta, N., M. Djibo, S. Daumas, S. El Mestikawy, and J.D. Erickson. (2020). Molecular, Structural, Functional, and Pharmacological Sites for Vesicular Glutamate Transporter Regulation. Mol Neurobiol. [Epub: Ahead of Print]
Pimentel-Schmitt, E.F., K. Jahreis, M.P. Eddy, J. Amon, A. Burkovski, and F. Titgemeyer. (2009). Identification of a glucose permease from Mycobacterium smegmatis mc2 155. J. Mol. Microbiol. Biotechnol. 16: 169-175.
Pina, C., P. Goncalves, C. Prista, and M.C. Loureiro-Dias. (2004). Ffz1, a new transporter specific for fructose from Zygosaccharomyces bailii. Microbiology 150: 2429-2433.
Plourde-Owobi, L., S. Durner, J.L. Parrou, R. Wieczorke, G. Goma, and J. François. (1999). AGT1, encoding an α-glucoside transporter involved in uptake and intracellular accumulation of trehalose in Saccharomyces cerevisiae. J. Bacteriol. 181: 3830-3832.
Pochini, L., M. Galluccio, L. Console, M. Scalise, I. Eberini, and C. Indiveri. (2024). Inflammation and Organic Cation Transporters Novel (OCTNs). Biomolecules 14:.
Pochini, L., M. Scalise, M. Galluccio, and C. Indiveri. (2013). OCTN cation transporters in health and disease: role as drug targets and assay development. J Biomol Screen 18: 851-867.
Pochini, L., M. Scalise, S. Di Silvestre, S. Belviso, A. Pandolfi, A. Arduini, M. Bonomini, and C. Indiveri. (2015). Acetylcholine and acetylcarnitine transport in peritoneum: role of the SLC22A4 (OCTN1) transporter. Biochim. Biophys. Acta. [Epub: Ahead of Print]
Posavi, M., D. Gulisija, J.B. Munro, J.C. Silva, and C.E. Lee. (2020). Rapid evolution of genome-wide gene expression and plasticity during saline to freshwater invasions by the copepod Eurytemora affinis species complex. Mol Ecol. [Epub: Ahead of Print]
Prestin, K., S. Wolf, R. Feldtmann, J. Hussner, I. Geissler, C. Rimmbach, H.K. Kroemer, U. Zimmermann, and H.E. Meyer zu Schwabedissen. (2014). Transcriptional regulation of urate transportosome member SLC2A9 by nuclear receptor HNF4α. Am. J. Physiol. Renal Physiol 307: F1041-1051.
Price, D.R., H.S. Wilkinson, and J.A. Gatehouse. (2007). Functional expression and characterisation of a gut facilitative glucose transporter, NlHT1, from the phloem-feeding insect Nilaparvata lugens (rice brown planthopper). Insect Biochem Mol Biol 37: 1138-1148.
Psakis, G., M. Saidijam, K. Shibayama, J. Polaczek, K.E. Bettaney, J.M. Baldwin, S.A. Baldwin, R. Hope, L.O. Essen, R.C. Essenberg, and P.J. Henderson. (2009). The sodium-dependent D-glucose transport protein of Helicobacter pylori. Mol. Microbiol. 71: 391-403.
Puri, S. and K. Juvale. (2020). Monocarboxylate transporter 1 and 4 inhibitors as potential therapeutics for treating solid tumours: A review with structure-activity relationship insights. Eur J Med Chem 199: 112393. [Epub: Ahead of Print]
Qiao, Y., C. Li, X. Lu, H. Zong, and B. Zhuge. (2021). Identification of key residues for efficient glucose transport by the hexose transporter CgHxt4 in high sugar fermentation yeast Candida glycerinogenes. Appl. Microbiol. Biotechnol. [Epub: Ahead of Print]
Qin, L., X. Liu, Q. Sun, Z. Fan, D. Xia, G. Ding, H.L. Ong, D. Adams, W.A. Gahl, C. Zheng, S. Qi, L. Jin, C. Zhang, L. Gu, J. He, D. Deng, I.S. Ambudkar, and S. Wang. (2012). Sialin (SLC17A5) functions as a nitrate transporter in the plasma membrane. Proc. Natl. Acad. Sci. USA 109: 13434-13439.
Qin, Y., J. Wang, Q. Lv, and B. Han. (2023). Recent Progress in Research on Mitochondrion-Targeted Antifungal Drugs: a Review. Antimicrob. Agents Chemother. e0000323. [Epub: Ahead of Print]
Qiu, A., M. Jansen, A. Sakaris, S.H. Min, S. Chattopadhyay, E. Tsai, C. Sandoval, R. Zhao, M.H. Akabas, and I.D. Goldman. (2006). Identification of an intestinal folate transporter and the molecular basis for hereditary folate malabsorption. Cell 127: 917-928.
Qu, Q., M. Zhao, H. Peng, Z. Zhu, L. Chen, H. Wu, X. Liu, Y. Dong, K. An, Y. Zheng, Z. Zhang, Y. Liu, H. Wang, N. Dong, C. Dong, and Y. Li. (2025). Glabridin restore the sensitivity of colistin against mcr-1-positive Escherichia coli by polypharmacology mechanism. Microbiol Res 293: 128070.
Quistgaard, E.M., C. Löw, P. Moberg, and P. Nordlund. (2013). Metal-mediated crystallization of the xylose transporter XylE from Escherichia coli in three different crystal forms. J Struct Biol 184: 375-378.
Radestock, S. and L.R. Forrest. (2011). The alternating-access mechanism of MFS transporters arises from inverted-topology repeats. J. Mol. Biol. 407: 698-715.
Rajamohan, G., V.B. Srinivasan, and W.A. Gebreyes. (2010). Molecular and functional characterization of a novel efflux pump, AmvA, mediating antimicrobial and disinfectant resistance in Acinetobacter baumannii. J Antimicrob Chemother 65: 1919-1925.
Ramìrez, S., R. Moreno, O. Zafra, P. Castàn, C. Vallès, and J. Berenguer. (2000). Two nitrate/nitrite transporters are encoded within the mobilizable plasmid for nitrate respiration of Thermus thermophilus HB8. J. Bacteriol. 182: 2179-2183.
Ramon-Garcia S., Martin C., Thompson CJ. and Ainsa JA. (2009). Role of the Mycobacterium tuberculosis P55 efflux pump in intrinsic drug resistance, oxidative stress responses, and growth. Antimicrob Agents Chemother. 53(9):3675-82.
Ramzan, R., M. Safiullah Virk, Z. Muhammad, A.M.M. Ahmed, X. Yuan, and F. Chen. (2019). Genetic Modification of Gene Stimulating the Putative Penicillin Production in M7 and Exhibiting the Sensitivity towards Precursor Amino Acids of Penicillin Pathway. Microorganisms 7:.
Rana, N., M.A. Aziz, R.A.T. Serya, D.S. Lasheen, N. Samir, F. Wuest, K.A.M. Abouzid, and F.G. West. (2023). A Fluorescence-Based Assay to Probe Inhibitory Effect of Fructose Mimics on GLUT5 Transport in Breast Cancer Cells. ACS Bio Med Chem Au 3: 51-61.
Rani, M., S. Raj, V. Dayaman, M. Kumar, M. Dua, and A.K. Johri. (2016). Functional Characterization of a Hexose Transporter from Root Endophyte Piriformospora indica. Front Microbiol 7: 1083.
Rappold, P.M., M. Cui, A.S. Chesser, J. Tibbett, J.C. Grima, L. Duan, N. Sen, J.A. Javitch, and K. Tieu. (2011). Paraquat neurotoxicity is mediated by the dopamine transporter and organic cation transporter-3. Proc. Natl. Acad. Sci. USA 108: 20766-20771.
Raschdorf, O., F.D. Müller, M. Pósfai, J.M. Plitzko, and D. Schüler. (2013). The magnetosome proteins MamX, MamZ and MamH are involved in redox control of magnetite biomineralization in Magnetospirillum gryphiswaldense. Mol. Microbiol. 89: 872-886.
Raven, L.M., C.A. Muir, C. Kessler Iglesias, N.K. Bart, K. Muthiah, E. Kotlyar, P. Macdonald, C.S. Hayward, A. Jabbour, and J.R. Greenfield. (2023). Sodium glucose co-transporter 2 inhibition with empagliflozin on metabolic, cardiac and renal outcomes in recent cardiac transplant recipients (EMPA-HTx): protocol for a randomised controlled trial. BMJ Open 13: e069641.
Ray, A., J. Wen, L. Yammine, J. Culver, I.S. Parida, J. Garren, L. Xue, K. Hales, Q. Xiang, M.J. Birnbaum, B.B. Zhang, M. Monetti, and T.E. McGraw. (2023). Regulated dynamic subcellular GLUT4 localization revealed by proximal proteome mapping in human muscle cells. J Cell Sci 136:.
Raymond-Bouchard I., Carroll CS., Nesbitt JR., Henry KA., Pinto LJ., Moinzadeh M., Scott JK. and Moore MM. (2012). Structural requirements for the activity of the MirB ferrisiderophore transporter of Aspergillus fumigatus. Eukaryot Cell. 11(11):1333-44.
Reddy, A., L.H.M. Bozi, O.K. Yaghi, E.L. Mills, H. Xiao, H.E. Nicholson, M. Paschini, J.A. Paulo, R. Garrity, D. Laznik-Bogoslavski, J.C.B. Ferreira, C.S. Carl, K.A. Sjøberg, J.F.P. Wojtaszewski, J.F. Jeppesen, B. Kiens, S.P. Gygi, E.A. Richter, D. Mathis, and E.T. Chouchani. (2020). pH-Gated Succinate Secretion Regulates Muscle Remodeling in Response to Exercise. Cell 183: 62-75.e17.
Redhu, A.K., A. Banerjee, A.H. Shah, A. Moreno, M.K. Rawal, R. Nair, P. Falson, and R. Prasad. (2018). Molecular Basis of Substrate Polyspecificity of the Candida albicans Mdr1p Multidrug/H Antiporter. J. Mol. Biol. 430: 682-694.
Reihl, P. and J. Stolz. (2005). The monocarboxylate transporter homolog Mch5p catalyzes riboflavin (vitamin B2) uptake in Saccharomyces cerevisiae. J. Biol. Chem. 280: 39809-39817.
Reinders, A., J.A. Panshyshyn, and J.M. Ward. (2005). Analysis of transport activity of Arabidopsis sugar alcohol permease homolog AtPLT5. J. Biol. Chem. 280: 1594-1602.
Remm, S., D. De Vecchis, J. Schöppe, C.A.J. Hutter, I. Gonda, M. Hohl, S. Newstead, L.V. Schäfer, and M.A. Seeger. (2023). Structural basis for triacylglyceride extraction from mycobacterial inner membrane by MFS transporter Rv1410. Nat Commun 14: 6449.
Remy, E., T.R. Cabrito, P. Baster, R.A. Batista, M.C. Teixeira, J. Friml, I. Sá-Correia, and P. Duque. (2013). A major facilitator superfamily transporter plays a dual role in polar auxin transport and drought stress tolerance in Arabidopsis. Plant Cell 25: 901-926.
Remy, E., T.R. Cabrito, R.A. Batista, M.A. Hussein, M.C. Teixeira, A. Athanasiadis, I. Sá-Correia, and P. Duque. (2014). Intron retention in the 5''UTR of the novel ZIF2 transporter enhances translation to promote zinc tolerance in arabidopsis. PLoS Genet 10: e1004375.
Ren F., Zhao CZ., Liu CS., Huang KL., Guo QQ., Chang LL., Xiong H. and Li XB. (2014). A Brassica napus PHT1 phosphate transporter, BnPht1;4, promotes phosphate uptake and affects roots architecture of transgenic Arabidopsis. Plant Mol Biol. 86(6):595-607.
Reynes, J.P., T. Calmels, D. Drocourt, and G. Tiraby. (1988). Cloning, expression in Escherichia coli and nucleotide sequence of a tetracycline-resistance gene from Streptomyces rimosus. J. Gen. Microbiol. 134: 585-598.
Ricard-Blum, S. and J.R. Couchman. (2023). Conformations, interactions and functions of intrinsically disordered syndecans. Biochem Soc Trans 51: 1083-1096.
Rincon-Torroella, J., M. Dal Molin, B. Mog, G. Han, E. Watson, N. Wyhs, S. Ishiyama, T. Ahmedna, I. Minn, N. Azad, C. Bettegowda, N. Papadopoulos, K.W. Kinzler, S. Zhou, B. Vogelstein, K. Gabrielson, and S. Sur. (2025). ME3BP-7 is a targeted cytotoxic agent that rapidly kills pancreatic cancer cells expressing high levels of monocarboxylate transporter MCT1. Elife 13:.
Rizwan, A.N., W. Krick, G. Burckhardt. (2007). The chloride dependence of the human organic anion transporter 1 (hOAT1) is blunted by mutation of a single amino acid. J. Biol. Chem. 282: 13402-13409.
Roca, I., S. Marti, P. Espinal, P. Martínez, I. Gibert, and J. Vila. (2009). CraA, a major facilitator superfamily efflux pump associated with chloramphenicol resistance in Acinetobacter baumannii. Antimicrob. Agents Chemother. 53: 4013-4014.
Rodionov, D.A., A.G. Vitreschak, A.A. Mironov, and M.S. Gelfand. (2002). Comparative genomics of thiamin biosynthesis in procaryotes. New genes and regulatory mechanisms. J. Biol. Chem. 277: 48949-48959.
Rodionov, D.A., C. Yang, X. Li, I.A. Rodionova, Y. Wang, A.Y. Obraztsova, O.P. Zagnitko, R. Overbeek, M.F. Romine, S. Reed, J.K. Fredrickson, K.H. Nealson, and A.L. Osterman. (2010). Genomic encyclopedia of sugar utilization pathways in the Shewanella genus. BMC Genomics 11: 494.
Rodionov, D.A., P. Hebbeln, A. Eudes, J. ter Beek, I.A. Rodionova, G.B. Erkens, D.J. Slotboom, M.S. Gelfand, A.L. Osterman, A.D. Hanson, and T. Eitinger. (2009). A novel class of modular transporters for vitamins in prokaryotes. J. Bacteriol. 191: 42-51.
Rodionov, D.A., X. Li, I.A. Rodionova, C. Yang, L. Sorci, E. Dervyn, D. Martynowski, H. Zhang, M.S. Gelfand, and A.L. Osterman. (2008). Transcriptional regulation of NAD metabolism in bacteria: genomic reconstruction of NiaR (YrxA) regulon. Nucleic Acids Res 36: 2032-2046.
Rodionova, I.A., Y. Gao, A. Sastry, Y. Hefner, H.G. Lim, D.A. Rodionov, M.H. Saier, Jr, and B.O. Palsson. (2021). Identification of a transcription factor, PunR, that regulates the purine and purine nucleoside transporter punC in E. coli. Commun Biol 4: 991.
Rodrigues, L., J. Ramos, I. Couto, L. Amaral, and M. Viveiros. (2011). Ethidium bromide transport across Mycobacterium smegmatis cell-wall: correlation with antibiotic resistance. BMC Microbiol 11: 35.
Rodriguez-Contreras, D., H. Aslan, X. Feng, K. Tran, P.A. Yates, S. Kamhawi, and S.M. Landfear. (2015). Regulation and biological function of a flagellar glucose transporter in Leishmania mexicana: a potential glucose sensor. FASEB J. 29: 11-24.
Rolland, S., M. Hnatova, M. Lemaire, J. Leal-Sanchez, and M. Wésolowski-Louvel. (2006). Connection between the Rag4 glucose sensor and the KlRgt1 repressor in Kluyveromyces lactis. Genetics 174: 617-626.
Rönnpagel, V., F. Morof, S. Römer, M.J. Meyer-Tönnies, and M.V. Tzvetkov. (2025). Substrate-specific inhibition of organic cation transporter 1 revealed using a multisubstrate drug cocktail. Drug Metab Dispos 53: 100074.
Roohparvar, R., M.A. De Waard, G.H. Kema, and L.H. Zwiers. (2007). MgMfs1, a major facilitator superfamily transporter from the fungal wheat pathogen Mycosphaerella graminicola, is a strong protectant against natural toxic compounds and fungicides. Fungal Genet Biol 44: 378-388.
Ropka-Molik, K., M. Stefaniuk-Szmukier, T. Szmatoła, K. Piórkowska, and M. Bugno-Poniewierska. (2019). The use of the SLC16A1 gene as a potential marker to predict race performance in Arabian horses. BMC Genet 20: 73.
Roshanbin, S., F.A. Lindberg, E. Lekholm, M.M. Eriksson, E. Perland, J. Åhlund, A. Raine, and R. Fredriksson. (2016). Histological characterization of orphan transporter MCT14 (SLC16A14) shows abundant expression in mouse CNS and kidney. BMC Neurosci 17: 43.
Rottmann, T., W. Zierer, C. Subert, N. Sauer, and R. Stadler. (2016). STP10 encodes a high-affinity monosaccharide transporter and is induced under low-glucose conditions in pollen tubes of Arabidopsis. J Exp Bot. [Epub: Ahead of Print]
Rubio, L., J. Díaz-García, V. Amorim-Silva, A.P. Macho, M.A. Botella, and J.A. Fernández. (2019). Molecular Characterization of , the Putative Sodium Dependent High-Affinity Nitrate Transporter of L. Int J Mol Sci 20:.
Ruiz-Pavón, L., P.M. Karlsson, J. Carlsson, D. Samyn, B. Persson, B.L. Persson, and C. Spetea. (2010). Functionally important amino acids in the Arabidopsis thylakoid phosphate transporter: homology modeling and site-directed mutagenesis. Biochemistry 49: 6430-6439.
Ruscitto, A., K. Honma, V.M. Veeramachineni, K. Nishikawa, G.P. Stafford, and A. Sharma. (2017). Regulation and Molecular Basis of Environmental Muropeptide Uptake and Utilization in Fastidious Oral Anaerobe. Front Microbiol 8: 648.
Ryu, N., B. Sagong, H.J. Park, M.A. Kim, K.Y. Lee, J.Y. Choi, and U.K. Kim. (2016). Screening of the SLC17A8 gene as a causative factor for autosomal dominant non-syndromic hearing loss in Koreans. BMC Med Genet 17: 6.
Sa-Nogueira I. and Ramos S.S. (1997). Cloning, functional analysis, and transcriptional regulation of the Bacillus subtilis araE gene involved in L-arabinose utilization. J. of Bacteriol. 179:7705-7711.
Sachs, M., A.R. Quijada-Rodriguez, S. Hans, and D. Weihrauch. (2022). Characterization of two novel ammonia transporters, HIAT1α and HIAT1β, in the American Horseshoe Crab, Limulus polyphemus. Comp Biochem Physiol A Mol Integr Physiol 278: 111365. [Epub: Ahead of Print]
Sager, G., N. Smaglyukova, and O.M. Fuskevaag. (2018). The role of OAT2 (SLC22A7) in the cyclic nucleotide biokinetics of human erythrocytes. J Cell Physiol 233: 5972-5980.
Sagor, G.H., T. Berberich, S. Kojima, M. Niitsu, and T. Kusano. (2016). Spermine modulates the expression of two probable polyamine transporter genes and determines growth responses to cadaverine in Arabidopsis. Plant Cell Rep 35: 1247-1257.
Saha, M., A.K. Pragasam, S. Kumari, J. Verma, B. Das, and R.K. Bhadra. (2024). Genomic and functional insights into antibiotic resistance genes and linked with the SXT element of non-O1/non-O139. Microbiology (Reading) 170:.
Saha, P., S. Sikdar, G. Krishnamoorthy, H.I. Zgurskaya, and V.V. Rybenkov. (2020). Drug Permeation against Efflux by Two Transporters. ACS Infect Dis 6: 747-758.
Said, H.M., K. Van Voorhis, F.K. Ghishan, N. Abumurad, W. Nylander, and R. Redha. (1989). Transport characteristics of glutamine in human intestinal brush-border membrane vesicles. Am. J. Physiol. 256: G240-245.
Saier, M.H., Jr, D.L. Wentzel, B.U. Feucht, and J.J. Judice. (1975). A transport system for phosphoenolpyruvate, 2-phosphoglycerate, and 3-phosphoglycerate in Salmonella typhimurium. J. Biol. Chem. 250: 5089-5096.
Saitoh H., Hirabuchi A., Fujisawa S., Mitsuoka C., Terauchi R. and Takano Y. (2014). MoST1 encoding a hexose transporter-like protein is involved in both conidiation and mycelial melanization of Magnaporthe oryzae. FEMS Microbiol Lett. 352(1):104-13.
Sakamoto, T., K. Inoue-Sakamoto, and D.A. Bryant. (1999). A novel nitrate/nitrite permease in the marine cyanobacterium Synechococcus sp. strain PCC 7002. J. Bacteriol. 181: 7363-7372.
Salcedo-Sora, J.E., S. Jindal, S. O''Hagan, and D.B. Kell. (2021). A palette of fluorophores that are differentially accumulated by wild-type and mutant strains of : surrogate ligands for profiling bacterial membrane transporters. Microbiology (Reading) 167:.
Salveridou, E., S. Mayerl, S.M. Sundaram, B. Markova, and H. Heuer. (2020). Tissue-Specific Function of Thyroid Hormone Transporters: New Insights from Mouse Models. Exp Clin Endocrinol Diabetes 128: 423-427.
Samodelov, S.L., G.A. Kullak-Ublick, Z. Gai, and M. Visentin. (2020). Organic Cation Transporters in Human Physiology, Pharmacology, and Toxicology. Int J Mol Sci 21:.
Sandoval, G.M., J.S. Duerr, J. Hodgkin, J.B. Rand, and G. Ruvkun. (2006). A genetic interaction between the vesicular acetylcholine transporter VAChT/UNC-17 and synaptobrevin/SNB-1 in C. elegans. Nat Neurosci 9: 599-601.
Sano, R., Y. Shinozaki, and T. Ohta. (2020). Sodium-glucose cotransporters: Functional properties and pharmaceutical potential. J Diabetes Investig. [Epub: Ahead of Print]
Santiviago, C.A., J.A. Fuentes, S.M. Bueno, A.N. Trombert, A.A. Hildago, L.T. Socias, P. Youderian, and G.C. Mora. (2002). The Salmonella entrica sv. Typhimurium smvA, yddG and ompD (porin) genes are required for the efficient efflux of methyl viologen. Mol. Microbiol. 46: 687-698.
Sanyal, S. and M. Ramaswami. (2002). Spinsters, synaptic defects, and amaurotic idiocy. Neuron 36: 335-338.
Sapunaric, F.M. and S.B. Levy. (2005). Substitutions in the interdomain loop of the Tn10 TetA efflux transporter alter tetracycline resistance and substrate specificity. Microbiology 151: 2315-2322.
Sardar, D., Y.T. Cheng, J. Woo, D.J. Choi, Z.F. Lee, W. Kwon, H.C. Chen, B. Lozzi, A. Cervantes, K. Rajendran, T.W. Huang, A. Jain, B.R. Arenkiel, I. Maze, and B. Deneen. (2023). Induction of astrocytic Slc22a3 regulates sensory processing through histone serotonylation. Science 380: eade0027.
Sargiacomo, M., M. Valtieri, M. Gabbianelli, E. Pelosi, U. Testa, A. Camagna, and C. Peschle. (1991). Pure human hematopoietic progenitors: direct inhibitory effect of transforming growth factors-beta 1 and -beta 2. Ann. N.Y. Acad. Sci. 628: 84-91.
Sasa, K., K. Yoshimura, A. Yamada, D. Suzuki, Y. Miyamoto, H. Imai, K. Nagayama, K. Maki, M. Yamamoto, and R. Kamijo. (2018). Monocarboxylate transporter-1 promotes osteoblast differentiation via suppression of p53, a negative regulator of osteoblast differentiation. Sci Rep 8: 10579.
Sasaki, M. and Y. Kurusu. (2004). Analysis of spontaneous base substitutions generated in mutator strains of Bacillus subtilis. FEMS Microbiol. Lett. 234: 37-42.
Sato, M. and M. Mueckler. (1999). A conserved amino acid motif (R-X-G-R-R) in the Glut1 glucose transporter is an important determinant of membrane topology. J. Biol. Chem. 274: 24721-24725.
Sauer, J.-D., Bachman, M.A., and Swanson, M.S. (2005). The phagosomal transporter A couples threonine acquisition to differentiation and replication of Legionella pneumophila in macrophages. Proc. Natl. Acad. Sci. USA 102: 9924-9929.
Savalas, L.R., B. Gasnier, M. Damme, T. Lübke, C. Wrocklage, C. Debacker, A. Jézégou, T. Reinheckel, A. Hasilik, P. Saftig, and B. Schröder. (2011). Disrupted in renal carcinoma 2 (DIRC2), a novel transporter of the lysosomal membrane, is proteolytically processed by cathepsin L. Biochem. J. 439: 113-128.
Sawada, K., N. Echigo, N. Juge, T. Miyaji, M. Otsuka, H. Omote, A. Yamamoto, and Y. Moriyama. (2008). Identification of a vesicular nucleotide transporter. Proc. Natl. Acad. Sci. USA. 105: 5683-5686.
Schaedler TA. and van Veen HW. (2010). A flexible cation binding site in the multidrug major facilitator superfamily transporter LmrP is associated with variable proton coupling. FASEB J. 24(10):3653-61.
Scharenberg, S.G., W. Dong, A. Ghoochani, K. Nyame, R. Levin-Konigsberg, A.R. Krishnan, E.S. Rawat, K. Spees, M.C. Bassik, and M. Abu-Remaileh. (2023). An SPNS1-dependent lysosomal lipid transport pathway that enables cell survival under choline limitation. Sci Adv 9: eadf8966.
Scharff-Poulsen, P., H. Moriya, and M. Johnston. (2018). Genetic Analysis of Signal Generation by the Rgt2 Glucose Sensor of. G3 (Bethesda). [Epub: Ahead of Print]
Schaub, R.E. and J.P. Dillard. (2019). The Pathogenic Neisseria Use a Streamlined Set of Peptidoglycan Degradation Proteins for Peptidoglycan Remodeling, Recycling, and Toxic Fragment Release. Front Microbiol 10: 73.
Scheepers, A., S. Schmidt, A. Manolescu, C.I. Cheeseman, A. Bell, C. Zahn, H.G. Joost, and A. Schürmann. (2005). Characterization of the human SLC2A11 (GLUT11) gene: alternative promoter usage, function, expression, and subcellular distribution of three isoforms, and lack of mouse orthologue. Mol. Membr. Biol. 22: 339-351.
Schilling, S. and C. Oesterhelt. (2007). Structurally reduced monosaccharide transporters in an evolutionarily conserved red alga. Biochem. J. 406: 325-331.
Schlessinger, A., N. Zatorski, K. Hutchinson, and C. Colas. (2023). Targeting SLC transporters: small molecules as modulators and therapeutic opportunities. Trends. Biochem. Sci. [Epub: Ahead of Print]
Schmidl, S., S.A. Tamayo Rojas, C.V. Iancu, J.Y. Choe, and M. Oreb. (2020). Functional Expression of the Human Glucose Transporters GLUT2 and GLUT3 in Yeast Offers Novel Screening Systems for GLUT-Targeting Drugs. Front Mol Biosci 7: 598419.
Schmitt, B.M. and H. Koepsell. (2005). Alkali cation binding and permeation in the rat organic cation transporter rOCT2. J. Biol. Chem. 280: 24481-24490.
Schneider, S., A. Schneidereit, K.R. Konrad, M.R. Hajirezaei, M. Gramann, R. Hedrich, and N. Sauer. (2006). Arabidopsis INOSITOL TRANSPORTER4 mediates high-affinity H+ symport of myoinositol across the plasma membrane. Plant Physiol. 141:565-577.
Schneider, S., A. Schneidereit, P. Udvardi, U. Hammes, M. Gramann, P. Dietrich, and N. Sauer. (2007). Arabidopsis INOSITOL TRANSPORTER2 Mediates H+-Symport of Different Inositol Epimers and Derivatives across the Plasma Membrane. Plant Physiol. 145: 1395-1407.
Schneider, S., D. Beyhl, R. Hedrich, and N. Sauer. (2008). Functional and Physiological Characterization of Arabidopsis INOSITOL TRANSPORTER1, a Novel Tonoplast-Localized Transporter for myo-Inositol. Plant Cell 20: 1073-1087.
Schneidereit, A., J. Scholz-Starke, N. Sauer, and M. Büttner. (2005). AtSTP11, a pollen tube-specific monosaccharide transporter in Arabidopsis. Planta.221: 48-55.
Scholz-Starke J., M. Büttner, and N. Sauer. (2003). AtSTP6, a new pollen-specific H+-monosaccharide symporter from Arabidopsis. Plant Physiol. 131:70-77.
Schouler, C., A. Taki, I. Chouikha, M. Moulin-Schouleur, and P. Gilot. (2009). A genomic island of an extraintestinal pathogenic Escherichia coli Strain enables the metabolism of fructooligosaccharides, which improves intestinal colonization. J. Bacteriol. 191: 388-393.
Schubbe, S., M. Kube, A. Scheffel, C. Wawer, U. Heyen, A. Meyerdierks, M.H. Madkour, F. Mayer, R. Reinhardt, and D. Schüler. (2003). Characterization of a spontaneous nonmagnetic mutant of Magnetospirillum gryphiswaldense reveals a large deletion comprising a putative magnetosome island. J. Bacteriol. 185: 5779–5790.
Schuldiner, S., A. Shirvan, and M. Linial. (1995). Vesicular neurotransmitter transporters: from bacteria to humans. Physiol. Rev. 75: 369-392.
Schulz, A., D. Beyhl, I. Marten, A. Wormit, E. Neuhaus, G. Poschet, M. Büttner, S. Schneider, N. Sauer, and R. Hedrich. (2011). Proton-driven sucrose symport and antiport are provided by the vacuolar transporters SUC4 and TMT1/2. Plant J. 68: 129-136.
Schussler, A., H. Martin, D. Cohen, M. Fitz, and D. Wipf. (2006). Characterization of a carbohydrate transporter from symbiotic glomeromycotan fungi. Nature 444: 933-936.
Schweizer U. and Kohrle J. (2013). Function of thyroid hormone transporters in the central nervous system. Biochim Biophys Acta. 1830(7):3965-73.
Schwöppe, C., H.H. Winkler, and H.E. Neuhaus. (2002). Properties of the glucose-6-phosphate transporter from Chlamydia pneumoniae (HPTcp) and the glucose-6-phosphate sensor from Escherichia coli (UhpC). J. Bacteriol. 184: 2108-2115.
Scisciola, L., F. Taktaz, R.A. Fontanella, A. Pesapane, Surina, V. Cataldo, P. Ghosh, M. Franzese, A. Puocci, P. Paolisso, C. Rafaniello, R. Marfella, M.R. Rizzo, E. Barbato, M. Vanderheyden, and M. Barbieri. (2023). Targeting high glucose-induced epigenetic modifications at cardiac level: the role of SGLT2 and SGLT2 inhibitors. Cardiovasc Diabetol 22: 24.
Sealover, N.R., B. Felts, C.P. Kuntz, R.E. Jarrard, G.H. Hockerman, E.L. Barker, and L.K. Henry. (2016). The external gate of the human and Drosophila serotonin transporters requires a basic/acidic amino acid pair for 3,4-methylenedioxymethamphetamine (MDMA) translocation and the induction of substrate efflux. Biochem Pharmacol 120: 46-55.
Seatter, M.J., S.A. De la Rue, L.M. Porter, and G.W. Gould. (1998). QLS motif in transmembrane helix VII of the glucose transporter family interacts with the C-1 position of D-glucose and is involved in substrate selection at the exofacial binding site. Biochemistry 37: 1322-1326.
Seeger, C., C. Poulsen, and G. Dandanell. (1995). Identification and characterization of genes (xapA, xapB, and xapR) involved in xanthosine catabolism in Escherichia coli. J. Bacteriol. 177: 5506-5516.
Seka, D.J., A.K. Schulz, T.M. Thaker, and T.M. Tomasiak. (2024). The N-terminal signature motif on the transporter MCT1 is critical for CD147-mediated trafficking. J. Biol. Chem. 300: 107333.
Sekine, T., S.H. Cha, M. Tsuda, N. Apiwattanakul, N. Nakajima, Y. Kanai, and H. Endou. (1998). Identification of multispecific organic anion transporter 2 expressed predominantly in the liver. FEBS Lett. 429: 179-182.
Seminara, A.B. and S.K. Hatzios. (2025). An affinity-based depletion strategy for evaluating the effects of ergothioneine on bacterial physiology. Cell Chem Biol 32: 486-497.e7.
Seol, W. and A.J. Shatkin. (1992). Escherichia coli α-ketoglutarate permease is a constitutively expressed proton symporter. J. Biol. Chem. 267: 6409-6413.
Seol, W. and A.J. Shatkin. (1992). Site-directed mutants of Escherichia coli α-ketoglutarate permease (KgtP). Biochemistry 31: 3550-3554.
Serdiuk, T., S.A. Mari, and D.J. Müller. (2017). Pull-and-Paste of Single Transmembrane Proteins. Nano Lett. [Epub: Ahead of Print]
Serrano-Saiz, E., M.C. Vogt, S. Levy, Y. Wang, K.K. Kaczmarczyk, X. Mei, G. Bai, A. Singson, B.D. Grant, and O. Hobert. (2019). SLC17A6/7/8 Vesicular Glutamate Transporter Homologs in Nematodes. Genetics. [Epub: Ahead of Print]
Serrano-Saiz, E., R.J. Poole, T. Felton, F. Zhang, E.D. De La Cruz, and O. Hobert. (2013). Modular control of glutamatergic neuronal identity in C. elegans by distinct homeodomain proteins. Cell 155: 659-673.
Shaheen, A., F. Ismat, M. Iqbal, A. Haque, Z. Ul-Haq, O. Mirza, R. De Zorzi, T. Walz, and M. Rahman. (2021). Characterization of the multidrug efflux transporter styMdtM from Salmonella enterica serovar Typhi. Proteins 89: 1193-1204.
Shaji, D. (2021). Identification of Inhibitors Based on Molecular Docking: Thyroid Hormone Transmembrane Transporter MCT8 as a Target. Curr Drug Discov Technol 18: 105-112.
Shankar Das, B., A. Sarangi, I. Pahuja, V. Singh, S. Ojha, S. Giri, A. Bhaskar, and D. Bhattacharya. (2024). Thymol as Biofilm and Efflux Pump Inhibitor: A Dual-Action Approach to Combat Mycobacterium tuberculosis. Cell Biochem Funct 42: e70030.
Shankar, M., D. Shankar, V.S. K, and C.G. Sreedhara. (2025). A Novel Mutation of Fanconi-Bickel Syndrome: A Case Report. J Assoc Physicians India 73: 58-60.
Sharifi, A., M. Kousi, C. Sagné, G.C. Bellenchi, L. Morel, M. Darmon, H. Hulková, R. Ruivo, C. Debacker, S. El Mestikawy, M. Elleder, A.E. Lehesjoki, A. Jalanko, B. Gasnier, and A. Kyttälä. (2010). Expression and lysosomal targeting of CLN7, a major facilitator superfamily transporter associated with variant late-infantile neuronal ceroid lipofuscinosis. Hum Mol Genet 19: 4497-4514.
Sharlin, D.S., L. Ng, F. Verrey, T.J. Visser, Y. Liu, R.T. Olszewski, M. Hoa, H. Heuer, and D. Forrest. (2018). Deafness and loss of cochlear hair cells in the absence of thyroid hormone transporters Slc16a2 (Mct8) and Slc16a10 (Mct10). Sci Rep 8: 4403.
Sharma, R., D. Kumar, P. Parkirti, A. Singh, A. Sharma, K. Langeh, A. Singh, M. Sharma, N.R. Mir, A. Khajuria, N. Kapoor, R. Bhardwaj, and P. Ohri. (2025). Membrane transporters in Plants: Key players in abiotic and biotic stress tolerance and nutritional transport. Plant Physiol. Biochem 227: 110084. [Epub: Ahead of Print]
Sharma, S., A. Banerjee, A. Moreno, A.K. Redhu, P. Falson, and R. Prasad. (2022). Spontaneous Suppressors against Debilitating Transmembrane Mutants of Mdr1 Disclose Novel Interdomain Communication via Signature Motifs of the Major Facilitator Superfamily. J Fungi (Basel) 8:.
Sharma, V., C.E. Noriega, and J.J. Rowe. (2006). Involvement of NarK1 and NarK2 proteins in transport of nitrate and nitrite in the denitrifying bacterium Pseudomonas aeruginosa PAO1. Appl. Environ. Microbiol. 72: 695-701.
Shayeghi, M., G.O. Latunde-Dada, J.S. Oakhill, A.H. Laftah, K. Takeuchi, N. Halliday, Y. Khan, A. Warley, F.E. McCann, R.C. Hider, D.M. Frazer, G.J. Anderson, C.D. Vulpe, R.J. Simpson, and A.T. McKie. (2005). Identification of an intestinal heme transporter. Cell 122: 789-801.
Sheng, Q., X. Wang, Z. Hou, B. Liu, M. Jiang, M. Ren, J. Fu, M. He, J. Zhang, Y. Xiang, Q. Zhang, L. Zhou, Y. Deng, and X. Shen. (2024). Novel functions of o-cymen-5-ol nanoemulsion in reversing colistin resistance in multidrug-resistant Klebsiella pneumoniae infections. Biochem Pharmacol 227: 116384.
Sheremet, A.S., S.V. Gronskiy, R.A. Akhmadyshin, A.E. Novikova, V.A. Livshits, R.S. Shakulov, and N.P. Zakataeva. (2011). Enhancement of extracellular purine nucleoside accumulation by Bacillus strains through genetic modifications of genes involved in nucleoside export. J Ind Microbiol Biotechnol 38: 65-70.
Sherlock, B.D., M.A.A. Boon, M. Vlasiou, and A.C.F. Coster. (2025). Does GLUT4 Queue? A Mechanistic Mathematical Model for Insulin Response in Adipocytes. Bull Math Biol 87: 141.
Shi, K., C. Li, C. Rensing, X. Dai, X. Fan, and G. Wang. (2018). A novel efflux transporter, ArsK, is responsible for bacterial resistance to arsenite, antimonite, trivalent roxarsone and methylarsenite. Appl. Environ. Microbiol. [Epub: Ahead of Print]